Schematic illustrating proteins associated with Shikimate Pathway
Adaptation of Burkholderia cenocepacia to low oxygen drives changes consistent with adaptation to chronic infection. Ciarán J. Carey, et al. BMC Microbiol. 2026;26(NA). PMC12973609, F9

Schematic illustrating proteins associated with Shikimate Pathway. Diagram highlights the proteins significantly changed in abundance in the proteome of the hypoxia-adapted cultures relative to the normoxia-adapted cultures and the early infection isolate: AroG, AroB, AroC and AroQ. DAHP: 3-Deoxy-D-arabinoheptulosonate 7-phosphate, DHQ: 3-dehydroquinate, DHS: 3-dehydroshikimate, SHK: Shikimate, SP3: Shikimate-3-Phosphate, EPSP: 5-Enolpyruvylshikimate-3-phosphate
